Reaction: pectin pectylhydrolase
KEGG reaction R02362

[Equation]
Pectin + n H2O <=> n Methanol + Pectate

[Compounds]
- H2O (C00001, H2O)
- Methanol (C00132, CH4O)
- Pectate (C00470, C12H18O13(C6H8O6)n-2)
- Pectin (C00714, (C26H36O24)n)

[Substrate-product pairs]
- Pectate / Pectin (RC00460)
- Methanol / Pectin (RC00461)

[Pathways]
- Pentose and glucuronate interconversions (map00040)
- Metabolic pathways (map01100)
- Microbial metabolism in diverse environments (map01120)

[Modules]
- Pectin degradation (M00081)

[Enzymes]
- pectinesterase (EC 3.1.1.11)

[Orthologs]
- pectinesterase (K01051): Arabidopsis AT1G02810, PMEPCRA, AT1G11590, PME2, PPME1, PE11, AT2G45220, VGDH1, AT2G47550, AT3G05610, AT3G05620, AT3G06830, AT3G10720, PME3, AT3G27980, PME31, AT3G43270, AT3G47400, AT3G60730, PME38, AT4G02300, AT4G02320, ATPMEPCRB, AT4G03930, PME44, AT5G04970, AT5G07410, AT5G19730, AT5G27870, AT5G49180, AT5G51490, AT5G51500, QRT1, AT5G61680; E. coli ybhC

[Comment]
- Same as: R06250

[Cross-references]
- RHEA: 22383
